A schematic diagram depicting the proposed role of IL-1B signaling pathway in MSC migration
IL-1β-Induced Matrix Metalloprotease-1 Promotes Mesenchymal Stem Cell Migration via PAR1 and G-Protein-Coupled Signaling Pathway. Ming-Siou Chen, et al. Stem Cells Int. 2018;2018:3524759. PMC6031215, F6

A schematic diagram depicting the proposed role of IL-1β signaling pathway in MSC migration. The process of cell migration is initiated by IL-1β-induced expression of MMP-1 in MSCs. The resultant increase of PAR1 activity causes cell migration.

Possible Homo sapiens genes, matched automatically to the figure's text: IL16, LAMTOR3, PITRM1, MMP1, MARK2, F2R, NR1I2, SLC52A2, PWAR1, JTB, GNAO1, GNAI1, GNAI2, GNAI3, GNAT1, GNAT2, GNAT3, GNAZ, GNAS, GNAL, GNAQ, GNA11, GNA14, GNA15, GNA12, GNA13
